Vorinostat (part 9 of 10)
Homo sapiens, Comparative Toxicogenomics Database, MeSH D000077337

- TNFSF10 protein promotes the reaction [Vorinostat results in increased expression of TNFRSF10A protein] (PMID 19509267)
- TNFSF10 protein promotes the reaction [Vorinostat results in increased expression of TNFRSF10B protein] (PMID 19509267)
- [Vorinostat co-treated with Quercetin] results in increased expression of TNFRSF10B protein (PMID 30958996)
- TNFSF10 protein promotes the reaction [Vorinostat results in decreased expression of VEGFA protein] (PMID 19509267)
- TNFSF10 protein promotes the reaction [Vorinostat results in decreased expression of XIAP protein] (PMID 17410615)
- [Vorinostat co-treated with TNFSF10 protein] results in decreased expression of XIAP protein (PMID 19643600)
- [Ionomycin co-treated with Phorbol Esters] promotes the reaction [Vorinostat results in increased expression of TNFSF9 mRNA] (PMID 19759901)
- [Vorinostat co-treated with Bortezomib] results in increased expression of TP53 protein (PMID 17351739)
- Vorinostat inhibits the reaction [Tretinoin inhibits the reaction [Cisplatin results in increased acetylation of TP53 protein]] (PMID 21532991)
- Vorinostat promotes the reaction [Resveratrol results in increased acetylation of TP53 protein] (PMID 19810103)
- Vorinostat affects the reaction [[TSHB protein co-treated with Vemurafenib] affects the expression of TPO mRNA] (PMID 26751190)
- Vorinostat affects the reaction [[TSHB protein co-treated with Vemurafenib] affects the expression of TSHR mRNA] (PMID 26751190)
- N-(oxo-5,6-dihydrophenanthridin-2-yl)-N,N-dimethylacetamide hydrochloride promotes the reaction [Vorinostat results in increased expression of TSHR mRNA] (PMID 25705225)
- [Decitabine co-treated with Vorinostat] affects the expression of TUBB2A mRNA (PMID 17330099)
- [Vorinostat co-treated with Isotretinoin] results in increased expression of TXK mRNA (PMID 18769122)
- N-(oxo-5,6-dihydrophenanthridin-2-yl)-N,N-dimethylacetamide hydrochloride promotes the reaction [Vorinostat results in increased expression of TXNIP mRNA] (PMID 25812606)
- N-(oxo-5,6-dihydrophenanthridin-2-yl)-N,N-dimethylacetamide hydrochloride promotes the reaction [Vorinostat results in increased expression of TXNIP protein] (PMID 25812606)
- Vorinostat promotes the reaction [N-(oxo-5,6-dihydrophenanthridin-2-yl)-N,N-dimethylacetamide hydrochloride results in increased expression of TXNIP mRNA] (PMID 25812606)
- UGT1A1 gene polymorphism affects the susceptibility to Vorinostat (PMID 20479100)
- UGT1A3 protein results in increased glucuronidation of Vorinostat (PMID 25393417)
- [Warfarin binds to and results in increased activity of UGT1A3 protein] which results in increased glucuronidation of Vorinostat (PMID 25393417)
- Warfarin promotes the reaction [UGT1A3 protein results in increased glucuronidation of Vorinostat] (PMID 25393417)
- UGT1A8 protein results in increased glucuronidation of Vorinostat (PMID 25393417)
- UGT2B17 protein results in increased glucuronidation of Vorinostat (PMID 25393417)
- [Warfarin binds to and results in decreased activity of UGT2B17 protein] which results in decreased glucuronidation of Vorinostat (PMID 25393417)
- Warfarin inhibits the reaction [UGT2B17 protein results in increased glucuronidation of Vorinostat] (PMID 25393417)
- [Curcumin analog co-treated with Vorinostat] inhibits the reaction [Oxygen deficiency results in increased expression of VEGFA protein] (PMID 20554536)
- [3-(4-methylphenylsulfonyl)-2-propenenitrile co-treated with Vorinostat] results in decreased expression of XIAP protein (PMID 15964800)
- Acetylcysteine inhibits the reaction [[Bortezomib co-treated with Vorinostat] results in decreased expression of XIAP protein] (PMID 15173093)
- Boc-D-FMK inhibits the reaction [[Bortezomib co-treated with Vorinostat] results in decreased expression of XIAP protein] (PMID 15173093)
- [Bortezomib co-treated with Vorinostat] results in decreased expression of XIAP protein (PMID 15173093)
- [[Bortezomib co-treated with Vorinostat] results in increased abundance of Reactive Oxygen Species] which results in decreased expression of XIAP protein (PMID 15173093)
- XIAP protein results in decreased susceptibility to [Vorinostat co-treated with 3-(4-methylphenylsulfonyl)-2-propenenitrile] (PMID 15964800)

Effects on cell and tissue processes:
- Vorinostat results in increased alpha-tubulin acetylation, in MCF-7 Cells (PMID 25543211, 27163855)
- [Bortezomib co-treated with Vorinostat] results in increased apoptotic DNA fragmentation, in Myeloid Cells, Cell Line, Tumor (PMID 18641367)
- [caffeic acid results in decreased activity of ALOX15 protein] inhibits the reaction [Vorinostat results in increased apoptotic DNA fragmentation], in Caco-2 Cells (PMID 15574791)
- [Vorinostat co-treated with Bortezomib] results in increased apoptotic DNA fragmentation, in Lung, Cell Line, Tumor (PMID 15514602)
- [Vorinostat co-treated with Gemcitabine] results in increased apoptotic DNA fragmentation, in Lung, Cell Line, Tumor (PMID 16153448)
- [Vorinostat co-treated with Resveratrol] results in increased apoptotic DNA fragmentation, in U937 Cells (PMID 22923501)
- [Vorinostat co-treated with Zoledronic Acid] results in increased apoptotic DNA fragmentation, in Pancreas, Cell Line, Tumor (PMID 18025282)
- Vorinostat results in increased apoptotic DNA fragmentation, in U937 Cells (PMID 10597302)
- Vorinostat results in increased apoptotic DNA fragmentation, in Caco-2 Cells (PMID 15574791)
- Vorinostat results in increased apoptotic DNA fragmentation, in Epidermis, Cell Line, Tumor (PMID 16928817)
- Vorinostat results in increased apoptotic DNA fragmentation, in Epithelial Cells, Cell Line, Tumor (PMID 18025281)
- Vorinostat results in increased apoptotic DNA fragmentation, in Chondrocytes, Cell Line, Tumor (PMID 18630516)
- Vorinostat results in increased apoptotic DNA fragmentation, in Lymphocytes, Tumor Cells, Cultured (PMID 20145270)
- [17-(dimethylaminoethylamino)-17-demethoxygeldanamycin co-treated with Vorinostat] results in increased apoptotic process, in B-Lymphocytes, Cell Line, Tumor (PMID 19440035)
- [17-(dimethylaminoethylamino)-17-demethoxygeldanamycin co-treated with Vorinostat] results in increased apoptotic process, in B-Lymphocytes, Tumor Cells, Cultured (PMID 19440035)
- 2-acetylphenothiazine inhibits the reaction [Vorinostat promotes the reaction [Resveratrol results in increased apoptotic process]], in U937 Cells (PMID 22923501)
- 3-(4-methylphenylsulfonyl)-2-propenenitrile promotes the reaction [Vorinostat results in decreased apoptotic process], in U937 Cells (PMID 15964800)
- 3-(4-methylphenylsulfonyl)-2-propenenitrile promotes the reaction [Vorinostat results in decreased apoptotic process], in HL-60 Cells (PMID 15964800)
- 3-(4-methylphenylsulfonyl)-2-propenenitrile promotes the reaction [Vorinostat results in decreased apoptotic process], in Jurkat Cells (PMID 15964800)
- 3-(4-methylphenylsulfonyl)-2-propenenitrile promotes the reaction [Vorinostat results in decreased apoptotic process], in B-Lymphocytes, Cell Line, Tumor (PMID 15964800)
- 3-methyladenine promotes the reaction [Vorinostat results in increased apoptotic process], in Myeloid Cells, Cell Line, Tumor (PMID 17495516)
- Acetylcysteine inhibits the reaction [3-(4-methylphenylsulfonyl)-2-propenenitrile promotes the reaction [Vorinostat results in decreased apoptotic process]], in U937 Cells (PMID 15964800)
- Acetylcysteine inhibits the reaction [[Bortezomib co-treated with Vorinostat] results in increased apoptotic process], in Lung, Cell Line, Tumor (PMID 15514602)
- Acetylcysteine inhibits the reaction [[Bortezomib co-treated with Vorinostat] results in increased apoptotic process], in Hepatocytes, Cell Line, Tumor (PMID 17351739)
- Acetylcysteine inhibits the reaction [[Pemetrexed co-treated with Cisplatin] promotes the reaction [Vorinostat results in increased apoptotic process]], in Epithelium, Cell Line, Tumor (PMID 19351772)
- Acetylcysteine inhibits the reaction [[Vorinostat co-treated with Bortezomib] results in increased apoptotic process], in B-Lymphocytes, Cell Line, Tumor (PMID 18005386)
- Acetylcysteine inhibits the reaction [Vorinostat promotes the reaction [3-(4-methylphenylsulfonyl)-2-propenenitrile results in decreased apoptotic process]], in U937 Cells (PMID 15964800)
- Acetylcysteine inhibits the reaction [Vorinostat promotes the reaction [[Pemetrexed co-treated with Cisplatin] results in increased apoptotic process]], in Epithelium, Cell Line, Tumor (PMID 19351772)
- ATG7 affects the reaction [Vorinostat results in increased apoptotic process], in Breast, Cell Line, Tumor (PMID 21148553)
- [BAY 11-7085 co-treated with Vorinostat] results in increased apoptotic process, in Lung, Cell Line, Tumor (PMID 15300209)
- BCL2 inhibits the reaction [Vorinostat results in increased apoptotic process], in U937 Cells (PMID 10597302)
- BCL2L11 protein promotes the reaction [Vorinostat results in increased apoptotic process], in B-Lymphocytes, Cell Line, Tumor (PMID 21652541)
- BCL2L1 inhibits the reaction [Vorinostat results in increased apoptotic process], in U937 Cells (PMID 10597302)
- BCL2 protein inhibits the reaction [Vorinostat results in increased apoptotic process], in Cell Line (PMID 12556448)
- BMF protein promotes the reaction [Vorinostat results in increased apoptotic process], in B-Lymphocytes, Cell Line, Tumor (PMID 21652541)
- [Bortezomib co-treated with Vorinostat] results in increased apoptotic process, in B-Lymphocytes, Cell Line, Tumor (PMID 18005386)
- [Bortezomib co-treated with Vorinostat] results in increased apoptotic process, in Jurkat Cells (PMID 19282831)
- [Bortezomib co-treated with Vorinostat] results in increased apoptotic process, in Myeloid Cells, Cell Line, Tumor (PMID 18641367)
- [[Bortezomib co-treated with Vorinostat] results in increased expression of PMAIP1 protein] which results in increased apoptotic process, in Fibroblasts, Cells, Cultured (PMID 18641367)
- Bortezomib promotes the reaction [Vorinostat results in increased apoptotic process], in Pancreas (PMID 16585204)
- Bortezomib promotes the reaction [Vorinostat results in increased apoptotic process], in T-Lymphocytes, Cell Line, Tumor (PMID 19220424)
- Bortezomib promotes the reaction [Vorinostat results in increased apoptotic process], in HeLa Cells (PMID 21472287)
- [caffeic acid results in decreased activity of ALOX15 protein] inhibits the reaction [Vorinostat results in increased apoptotic process], in Caco-2 Cells (PMID 15574791)
- Chloroquine promotes the reaction [Vorinostat results in increased apoptotic process], in Myeloid Cells, Cell Line, Tumor (PMID 17495516)
- [Chloroquine results in decreased autophagy] promotes the reaction [Vorinostat results in increased apoptotic process], in Jurkat Cells (PMID 20543569)
- CTSD protein promotes the reaction [[Chloroquine co-treated with Vorinostat] results in increased apoptotic process], in Myeloid Cells, Cell Line, Tumor (PMID 17495516)
- Cycloheximide inhibits the reaction [[Vorinostat co-treated with Bortezomib] results in increased apoptotic process], in Myeloid Cells, Cell Line, Tumor (PMID 18641367)
- [Dasatinib co-treated with Vorinostat] results in increased apoptotic process, in Myeloid Cells, Tumor Cells, Cultured (PMID 17020995)
- EP300 protein affects the reaction [Quercetin promotes the reaction [Vorinostat results in increased apoptotic process]], in Lung, Cell Line, Tumor (PMID 30958996)
- geranylgeraniol inhibits the reaction [[Vorinostat co-treated with Zoledronic Acid] results in increased apoptotic process], in Pancreas, Cell Line, Tumor (PMID 18025282)
- (+)-JQ1 compound promotes the reaction [Vorinostat results in increased apoptotic process], in Pancreas, Cell Line, Tumor (PMID 26390243)
- Lucanthone promotes the reaction [Vorinostat results in increased apoptotic process], in Breast, Cell Line, Tumor (PMID 21148553)
- manganese(III)-tetrakis(4-benzoic acid)porphyrin inhibits the reaction [Vorinostat promotes the reaction [Resveratrol results in increased apoptotic process]], in U937 Cells (PMID 22923501)
- MYC protein promotes the reaction [[Bortezomib co-treated with Vorinostat] results in increased apoptotic process], in Myeloid Cells, Cell Line, Tumor (PMID 18641367)
- [navitoclax co-treated with Vorinostat] results in increased apoptotic process, in B-Lymphocytes, Cell Line, Tumor (PMID 21652541)
- [Pemetrexed co-treated with Cisplatin] promotes the reaction [Vorinostat results in increased apoptotic process], in Epithelium, Cell Line, Tumor (PMID 19351772)
- PMAIP1 protein promotes the reaction [Vorinostat results in increased apoptotic process], in B-Lymphocytes, Cell Line, Tumor (PMID 21652541)
- Quercetin promotes the reaction [Vorinostat results in increased apoptotic process], in Lung, Cell Line, Tumor (PMID 30958996)
- salubrinal inhibits the reaction [Vorinostat promotes the reaction [Cisplatin results in increased apoptotic process]], in Epithelial Cells, Cell Line, Tumor (PMID 19280190)
- Sodium Azide inhibits the reaction [Vorinostat promotes the reaction [Resveratrol results in increased apoptotic process]], in U937 Cells (PMID 22923501)
- [Sorafenib co-treated with Vorinostat] results in increased apoptotic process, in Hepatocytes, Cell Line, Tumor (PMID 18787411)
- [TNFSF10 co-treated with Vorinostat] results in increased apoptotic process, in Epidermis, Cell Line, Tumor (PMID 17410615)
- TP53 affects the reaction [Vorinostat results in increased apoptotic process], in Cell Line (PMID 12556448)
- [Vorinostat co-treated with Bortezomib] results in increased apoptotic process, in Lung, Cell Line, Tumor (PMID 15514602)
- [Vorinostat co-treated with Bortezomib] results in increased apoptotic process, in Hepatocytes, Cell Line, Tumor (PMID 17351739)
- [Vorinostat co-treated with fludarabine] results in increased apoptotic process, in Lymphocytes, Tumor Cells, Cultured (PMID 20145270)
- [Vorinostat co-treated with Gemcitabine] results in increased apoptotic process, in Lung, Cell Line, Tumor (PMID 16153448)
- [Vorinostat co-treated with Imatinib Mesylate] results in increased apoptotic process, in K562 Cells (PMID 12446442)
- [Vorinostat co-treated with TNFSF10 protein] results in increased apoptotic process, in Prostate, Cell Line, Tumor (PMID 16450389)
- [Vorinostat co-treated with TNFSF10 protein] results in increased apoptotic process, in Mammary Glands, Human, Cell Line, Tumor (PMID 19509267)
- [Vorinostat co-treated with tozasertib] results in increased apoptotic process, in HL-60 Cells (PMID 18829489)
- [Vorinostat co-treated with tozasertib] results in increased apoptotic process, in K562 Cells (PMID 18829489)
- [Vorinostat co-treated with Zoledronic Acid] results in increased apoptotic process, in Pancreas, Cell Line, Tumor (PMID 18025282)
- Vorinostat promotes the reaction [3-(4-methylphenylsulfonyl)-2-propenenitrile results in decreased apoptotic process], in U937 Cells (PMID 15964800)
- Vorinostat promotes the reaction [3-(4-methylphenylsulfonyl)-2-propenenitrile results in decreased apoptotic process], in HL-60 Cells (PMID 15964800)
- Vorinostat promotes the reaction [3-(4-methylphenylsulfonyl)-2-propenenitrile results in decreased apoptotic process], in Jurkat Cells (PMID 15964800)
- Vorinostat promotes the reaction [3-(4-methylphenylsulfonyl)-2-propenenitrile results in decreased apoptotic process], in B-Lymphocytes, Cell Line, Tumor (PMID 15964800)
- Vorinostat promotes the reaction [Bortezomib results in increased apoptotic process], in Pancreas, Cell Line, Tumor (PMID 16585204)
- Vorinostat promotes the reaction [Bortezomib results in increased apoptotic process], in Pancreas (PMID 16585204)
- Vorinostat promotes the reaction [Bortezomib results in increased apoptotic process], in T-Lymphocytes, Cell Line, Tumor (PMID 19220424)
- Vorinostat promotes the reaction [Bortezomib results in increased apoptotic process], in HeLa Cells (PMID 21472287)
- Vorinostat promotes the reaction [CASP9 protein results in increased apoptotic process], in Cell Line (PMID 12556448)
- Vorinostat promotes the reaction [Cisplatin results in increased apoptotic process], in Myeloid Cells, Cell Line, Tumor (PMID 16377638)
- Vorinostat promotes the reaction [Cisplatin results in increased apoptotic process], in Epithelial Cells, Cell Line, Tumor (PMID 19280190)
- Vorinostat promotes the reaction [Docetaxel results in increased apoptotic process], in Mammary Glands, Human, Cell Line, Tumor (PMID 16144943)
- Vorinostat promotes the reaction [Doxorubicin results in increased apoptotic process], in Myeloid Cells, Cell Line, Tumor (PMID 16377638)
- Vorinostat promotes the reaction [Epirubicin results in increased apoptotic process], in Mammary Glands, Human, Cell Line, Tumor (PMID 15108350)
- Vorinostat promotes the reaction [Etoposide results in increased apoptotic process], in Mammary Glands, Human, Cell Line, Tumor (PMID 15108350)
- Vorinostat promotes the reaction [Fluorouracil results in increased apoptotic process], in Myeloid Cells, Cell Line, Tumor (PMID 16377638)
- Vorinostat promotes the reaction [Imatinib Mesylate results in increased apoptotic process], in K562 Cells (PMID 12446442)
- Vorinostat promotes the reaction [[Irinotecan co-treated with Fluorouracil] results in increased apoptotic process], in Hepatocytes, Cell Line, Tumor (PMID 15754201)
- Vorinostat promotes the reaction [Paclitaxel results in increased apoptotic process], in Myeloid Cells, Cell Line, Tumor (PMID 16377638)
- Vorinostat promotes the reaction [Paclitaxel results in increased apoptotic process], in Mammary Glands, Human, Cell Line, Tumor (PMID 20838997)
- Vorinostat promotes the reaction [[Pemetrexed co-treated with Cisplatin] results in increased apoptotic process], in Epithelium, Cell Line, Tumor (PMID 19351772)
- Vorinostat promotes the reaction [Resveratrol results in increased apoptotic process], in U937 Cells (PMID 22923501)
- Vorinostat promotes the reaction [TNF protein results in increased apoptotic process], in Myeloid Cells, Cell Line, Tumor (PMID 16377638)
- Vorinostat promotes the reaction [Topotecan results in increased apoptotic process], in Mammary Glands, Human, Cell Line, Tumor (PMID 15108350)
- [Vorinostat results in increased activity of TNFRSF10B protein] which results in increased apoptotic process, in Mouth, Cell Line, Tumor (PMID 19737941)
- Vorinostat results in increased apoptotic process, in Pancreas (PMID 16585204)
- Vorinostat results in increased apoptotic process, in T-Lymphocytes, Cell Line, Tumor (PMID 19220424)
- Vorinostat results in increased apoptotic process, in HeLa Cells (PMID 21472287)
- Vorinostat results in increased apoptotic process, in U937 Cells (PMID 10597302, 15964800, 21695163)
- Vorinostat results in increased apoptotic process, in K562 Cells (PMID 12446442, 19911379)
- Vorinostat results in increased apoptotic process, in Myeloid Cells, Tumor Cells, Cultured (PMID 12446442)
- Vorinostat results in increased apoptotic process, in Cell Line (PMID 12556448)
- Vorinostat results in increased apoptotic process, in Caco-2 Cells (PMID 15574791)
- Vorinostat results in increased apoptotic process, in Mammary Glands, Human, Cell Line, Tumor (PMID 15108350, 16144943, 18342836)
- Vorinostat results in increased apoptotic process, in Central Nervous System, Cell Line, Tumor (PMID 16645722)
- Vorinostat results in increased apoptotic process, in Central Nervous System, Tumor Cells, Cultured (PMID 16645722)
- Vorinostat results in increased apoptotic process, in Epidermis, Cell Line, Tumor (PMID 16928817)
- Vorinostat results in increased apoptotic process, in Hepatocytes, Cell Line, Tumor (PMID 17351739, 20962572)
- Vorinostat results in increased apoptotic process, in Myeloid Cells, Cell Line, Tumor (PMID 17495516)
- Vorinostat results in increased apoptotic process, in B-Lymphocytes, Cell Line, Tumor (PMID 15964800, 17681667, 19440035)
- Vorinostat results in increased apoptotic process, in Epithelial Cells, Cell Line, Tumor (PMID 18025281)
- Vorinostat results in increased apoptotic process, in Chondrocytes, Cell Line, Tumor (PMID 18630516)
- Vorinostat results in increased apoptotic process, in Mouth, Cell Line, Tumor (PMID 19737941)
- Vorinostat results in increased apoptotic process, in Lymphocytes, Tumor Cells, Cultured (PMID 20145270)
- Vorinostat results in increased apoptotic process, in Osteocytes, Cell Line, Tumor (PMID 20646843)
- Vorinostat results in increased apoptotic process, in Leukocytes, Cell Line, Tumor (PMID 21067264)
- Vorinostat results in increased apoptotic process, in Jurkat Cells (PMID 15964800, 20543569, 24930440)
- Vorinostat results in increased apoptotic process, in Ovary, Cell Line, Tumor (PMID 19084294)
- Vorinostat results in increased apoptotic process, in Hematopoietic Stem Cells, Cell Line (PMID 19911379)
- Vorinostat results in increased apoptotic process, in HL-60 Cells (PMID 15964800, 19911379)
- Vorinostat results in increased apoptotic process, in Lymphocytes, Cells, Cultured (PMID 19911379)
- Vorinostat results in increased apoptotic process, in Pancreas, Cell Line, Tumor (PMID 20531243, 26390243)
- Vorinostat results in increased apoptotic process, in Epithelium, Cell Line, Tumor (PMID 19351772)
- Vorinostat results in increased apoptotic process, in Breast, Cell Line, Tumor (PMID 21148553)
- Vorinostat results in increased apoptotic process, in Lung, Cell Line, Tumor (PMID 23686769, 30958996)
- Vorinostat results in increased apoptotic process, in HCT116 Cells (PMID 25824412)
- Vorinostat results in increased apoptotic process, in Blood, Cell Line, Tumor (PMID 24930440)
- Vorinostat results in increased apoptotic process, in MCF-7 Cells (PMID 27163855)
- Vorinostat results in increased apoptotic process, in Bone Marrow, Leukocytes, Mononuclear, Cells, Cultured (PMID 28963909)
- [Vorinostat results in increased expression of CASP8 protein] which results in increased apoptotic process, in Epithelial Cells, Cell Line, Tumor (PMID 18025281)
- [Vorinostat results in increased expression of CASP9 protein] which results in increased apoptotic process, in Epithelial Cells, Cell Line, Tumor (PMID 18025281)
- [Vorinostat results in increased expression of FAS protein] which results in increased apoptotic process, in Epithelial Cells, Cell Line, Tumor (PMID 18025281)
- [Vorinostat results in increased susceptibility to Doxorubicin] which results in increased apoptotic process, in Fibroblasts, Cell Line, Tumor (PMID 20957741)
- [Vorinostat results in increased susceptibility to Gemcitabine] which results in increased apoptotic process, in Pancreas, Cell Line, Tumor (PMID 17200334)
- [Vorinostat results in increased susceptibility to TNFSF10 protein] which results in increased apoptotic process, in Mouth, Cell Line, Tumor (PMID 19737941)
- Acetylcysteine inhibits the reaction [[Vorinostat results in increased abundance of Reactive Oxygen Species] which results in increased autophagy], in Jurkat Cells (PMID 20543569)
- ATG5 protein promotes the reaction [[Sorafenib co-treated with Vorinostat] results in increased autophagy], in Hepatocytes, Cell Line, Tumor (PMID 18787411)
- EIF2AK3 protein promotes the reaction [[Sorafenib co-treated with Vorinostat] results in increased autophagy], in Hepatocytes, Cell Line, Tumor (PMID 18787411)
- FADD protein promotes the reaction [[Sorafenib co-treated with Vorinostat] results in increased autophagy], in Hepatocytes, Cell Line, Tumor (PMID 18787411)
- FAS protein promotes the reaction [[Sorafenib co-treated with Vorinostat] results in increased autophagy], in Hepatocytes, Cell Line, Tumor (PMID 18787411)
- [Sorafenib co-treated with Vorinostat] results in increased autophagy, in Hepatocytes, Cell Line, Tumor (PMID 18787411)
- [Vorinostat results in increased abundance of Reactive Oxygen Species] which results in increased autophagy, in Jurkat Cells (PMID 20543569)
- Vorinostat results in increased autophagy, in Chondrocytes, Cell Line, Tumor (PMID 18630516)
- Vorinostat results in increased autophagy, in Jurkat Cells (PMID 20543569)
- Vorinostat results in increased autophagy, in Hepatocytes, Cell Line, Tumor (PMID 20962572)
- [Bortezomib co-treated with Vorinostat] results in increased calcium-mediated signaling, in Fibroblasts, Cells, Cultured (PMID 18641367)
- BCL2 inhibits the reaction [Vorinostat results in decreased cell cycle], in U937 Cells (PMID 10597302)
- BCL2L1 inhibits the reaction [Vorinostat results in decreased cell cycle], in U937 Cells (PMID 10597302)
- Vorinostat promotes the reaction [Paclitaxel results in decreased cell cycle], in Mammary Glands, Human, Cell Line, Tumor (PMID 20838997)
- Vorinostat promotes the reaction [Paclitaxel results in increased cell cycle], in Ovary, Cell Line, Tumor (PMID 19875160)
- Vorinostat promotes the reaction [[Pemetrexed co-treated with Cisplatin] results in decreased cell cycle], in Epithelium, Cell Line, Tumor (PMID 19351772)
- Vorinostat results in decreased cell cycle, in U937 Cells (PMID 10597302, 21695163)
- Vorinostat results in decreased cell cycle, in Hepatocytes, Cell Line, Tumor (PMID 15754201)
- Vorinostat results in decreased cell cycle, in Epidermis, Cell Line, Tumor (PMID 16928817)
- Vorinostat results in decreased cell cycle, in B-Lymphocytes, Cell Line, Tumor (PMID 19440035)
- Vorinostat results in decreased cell cycle, in Mammary Glands, Human, Cell Line, Tumor (PMID 15108350, 19509267)
- Vorinostat results in decreased cell cycle, in Osteocytes, Cell Line, Tumor (PMID 20646843)
- Vorinostat results in decreased cell cycle, in Mesenchymal Stem Cells, Cell Line, Tumor (PMID 20646843)
- Vorinostat results in decreased cell cycle, in Colon, Cell Line, Tumor (PMID 20846458)
- Vorinostat results in decreased cell cycle, in Ovary, Cell Line, Tumor (PMID 19875160)
- Vorinostat results in decreased cell cycle, in Endometrium, Stromal Cells, Cell Line, Tumor (PMID 18850582)
- Vorinostat results in decreased cell cycle, in Pancreas, Cell Line, Tumor (PMID 17200334)
- Vorinostat results in decreased cell cycle, in Joint Capsule, Fibroblasts, Cell Line (PMID 20421217)
- [Vorinostat results in increased expression of CDKN1A protein] which results in decreased cell cycle, in Pancreas, Cell Line, Tumor (PMID 17200334)
- Acetylcysteine inhibits the reaction [[Vorinostat results in increased abundance of Reactive Oxygen Species] which results in increased cell death], in T-Lymphocytes, Cell Line, Tumor (PMID 11535817)
- ATG5 protein inhibits the reaction [[Sorafenib co-treated with Vorinostat] results in increased cell death], in Hepatocytes, Cell Line, Tumor (PMID 18787411)
- BCL2 protein inhibits the reaction [Vorinostat results in increased cell death], in T-Lymphocytes, Cell Line, Tumor (PMID 11535817)
- Carbonyl Cyanide m-Chlorophenyl Hydrazone inhibits the reaction [[Vorinostat results in increased abundance of Reactive Oxygen Species] which results in increased cell death], in T-Lymphocytes, Cell Line, Tumor (PMID 11535817)
- CFLAR protein modified form inhibits the reaction [[Sorafenib co-treated with Vorinostat] results in increased cell death], in Cell Line, Tumor (PMID 18787411)
- Cycloheximide inhibits the reaction [Vorinostat results in increased cell death], in T-Lymphocytes, Cell Line, Tumor (PMID 11535817)
- Dactinomycin inhibits the reaction [Vorinostat results in increased cell death], in T-Lymphocytes, Cell Line, Tumor (PMID 11535817)
- EIF2AK3 protein promotes the reaction [[Sorafenib co-treated with Vorinostat] results in increased cell death], in Hepatocytes, Cell Line, Tumor (PMID 18787411)
- [GGTI 298 co-treated with Vorinostat] results in increased cell death, in Pancreas, Cell Line, Tumor (PMID 18025282)
- [mevastatin co-treated with Vorinostat] results in increased cell death, in Pancreas, Cell Line, Tumor (PMID 18025282)
- pyrrolidine dithiocarbamic acid inhibits the reaction [[Vorinostat results in increased abundance of Reactive Oxygen Species] which results in increased cell death], in T-Lymphocytes, Cell Line, Tumor (PMID 11535817)
- [Sorafenib co-treated with Vorinostat] results in increased cell death, in Cell Line, Tumor (PMID 18787411)
